TGF-beta-receptor-PAR6 complex

Organism: Homo sapiens

Subunits
Partitioning defective 6 homolog alpha (PARD6A, UniProt Q9NPB6). Adapter protein involved in asymmetrical cell division and cell polarization processes. Probably involved in the formation of epithelial tight junctions. Association with PARD3 may prevent the interaction of PARD3 with F11R/JAM1, thereby preventing tight junction assembly. The PARD6-PARD3 complex links GTP-bound Rho small GTPases to atypical protein kinase C proteins
TGF-beta receptor type-1 (TGFBR1, UniProt P36897), EC 2.7.11.30. On ligand binding, forms a receptor complex consisting of two type II and two type I transmembrane serine/threonine kinases. Type II receptors phosphorylate and activate type I receptors which autophosphorylate, then bind and activate SMAD transcriptional regulators. Receptor for TGF-beta
TGF-beta receptor type-2 (TGFBR2, UniProt P37173), EC 2.7.11.30. On ligand binding, forms a receptor complex consisting of two type II and two type I transmembrane serine/threonine kinases. Type II receptors phosphorylate and activate type I receptors which autophosphorylate, then bind and activate SMAD transcriptional regulators. Receptor for TGF-beta